Regulon: L19_leader regulon
Species: Lactobacillus casei ATCC 334
Database: RegPrecise 3
Biological process: Ribosome biogenesis
Regulator family: RF00556
Regulog: L19_leader - Lactobacillaceae
Regulator type: RNA regulatory element
Size: 1 genes in 1 operons
Method: comparative genomics reconstruction; positions are relative to the first gene's start codon

Regulated operons:
- rplS. Element: AACGACATTCCGCTG... at -54 (score 32.3). Genes: rplS (LSEI_1597): LSU ribosomal protein L19p.
